Ubiquinone biosynthesis in Marinobacter nauticus (strain ATCC 700491 / DSM 11845 / VT8) (Marinobacter aquaeolei)

Class: Cofactor biosynthesis

Member: 4-hydroxybenzoate octaprenyltransferase, gene ubiA (Maqu_3595), UniProt A1U6P5, EC 2.5.1.39
  all-trans-octaprenyl diphosphate + 4-hydroxybenzoate = 4-hydroxy-3-(all-trans-octaprenyl)benzoate + diphosphate [RHEA:27782]
  Cofactors: Mg(2+)
  Location: Cell inner membrane; Multi-pass membrane protein
  Function: Catalyzes the prenylation of para-hydroxybenzoate (PHB) with an all-trans polyprenyl group. Mediates the second step in the final reaction sequence of ubiquinone-8 (UQ-8) biosynthesis, which is the condensation of the polyisoprenoid side chain with PHB, generating the first membrane-bound Q intermediate 3-octaprenyl-4-hydroxybenzoate.
  Evidence for the pathway: by sequence model
Member: Probable chorismate pyruvate-lyase, gene ubiC (Maqu_3594), UniProt A1U6P4, EC 4.1.3.40
  chorismate = 4-hydroxybenzoate + pyruvate [RHEA:16505]
  Location: Cytoplasm
  Function: Removes the pyruvyl group from chorismate, with concomitant aromatization of the ring, to provide 4-hydroxybenzoate (4HB) for the ubiquinone pathway.
  Evidence for the pathway: by sequence model
Member: 3-octaprenyl-4-hydroxybenzoate carboxy-lyase, gene ubiD (Maqu_0482), UniProt A1TXW4, EC 4.1.1.98
  a 4-hydroxy-3-(all-trans-polyprenyl)benzoate + H(+) = a 2-(all-trans-polyprenyl)phenol + CO2 [RHEA:41680]
  Cofactors: prenylated FMN, Mn(2+)
  Location: Cell membrane; Peripheral membrane protein
  Evidence for the pathway: by sequence model
Member: Ubiquinone biosynthesis O-methyltransferase, gene ubiG (Maqu_2495), UniProt A1U3K1, EC 2.1.1.222, 2.1.1.64
  a 3-demethylubiquinol + S-adenosyl-L-methionine = a ubiquinol + S-adenosyl-L-homocysteine + H(+) [RHEA:44380]
  a 3-(all-trans-polyprenyl)benzene-1,2-diol + S-adenosyl-L-methionine = a 2-methoxy-6-(all-trans-polyprenyl)phenol + S-adenosyl-L-homocysteine + H(+) [RHEA:31411]
  Evidence for the pathway: by sequence model
Regulator: Probable protein kinase UbiB, gene ubiB (Maqu_3417), UniProt A1U669, EC 2.7.-.-
  Location: Cell inner membrane; Multi-pass membrane protein
  Function: Is probably a protein kinase regulator of UbiI activity which is involved in aerobic coenzyme Q (ubiquinone) biosynthesis.
